Organism: Pseudomonas aeruginosa PAO1
Location: Periplasm
General function: Involved in serine-type D-Ala-D-Ala carboxypeptidase activity
Specific function: Cell wall formation. May play a specialized role in remodeling the cell wall. Specifically hydrolyze the DD- diaminopimelate-alanine bonds in high-molecular-mass murein sacculi

Reactions:
peptidoglycan D-alanyl-DAP crosslink + Water <=> peptidoglycan tetrapeptide, glycan chain 2 + peptidoglycan tetrapeptide, glycan chain 1
Water + three disacharide linked murein units (tetrapeptide crosslinked tetrapeptide (A2pm->D-ala) & tetrapeptide corsslinked tetrapeptide (A2pm->D-ala)) (middle of chain) => three disacharide linked murein units (tetrapeptide crosslinked tetrapeptide (A2pm->D-ala), one uncrosslinked tetrapaptide) (middle of chain)
Water + two disacharide linked murein units, pentapeptide crosslinked tetrapeptide (A2pm->D-ala) (middle of chain) => two linked disacharide pentapeptide and tetrapeptide murein units (uncrosslinked, middle of chain)
Water + two disacharide linked murein units, tetrapeptide corsslinked tetrapeptide (A2pm->D-ala) (middle of chain) => two linked disacharide tetrapeptide murein units (uncrosslinked, middle of chain)
Water + two disacharide linked murein units, tripeptide crosslinked tetrapeptide (A2pm->D-ala) (middle of chain) => two linked disacharide tetrapeptide and tripeptide murein units (uncrosslinked, middle of chain)

Gene Ontology:
Function: carboxypeptidase activity; catalytic activity; exopeptidase activity; hydrolase activity; peptidase activity; peptidase activity, acting on L-amino acid peptides; serine-type carboxypeptidase activity; serine-type D-Ala-D-Ala carboxypeptidase activity
Process: macromolecule metabolic process; metabolic process; protein metabolic process; proteolysis

Protein: D-alanyl-D-alanine endopeptidase (pbpG, PA0869); also called DD-endopeptidase, Penicillin-binding protein 7, PBP-7